Caption: Prostanoid biosynthesis and response pathway. AA, arachidonic acid; PLA2, phospholipase A2; PGHS1/2, prostaglandin G/H synthase 1 or 2, which contains both cyclooxygenases (COX) and peroxidase (POX) activities; PGIS, prostaglandin I2 synthase; PGES, prostaglandin E2 synthase; PGFS, prostaglandin F synthase; PGDS, prostaglandin D2 synthase; TxS, thromboxane A2 synthase; IP, prostaglandin I2 receptor; EP, prostaglandin E2 receptor; FP, prostaglandin F2α receptor; DP, prostaglandin D2 receptor; TP, thromboxane A2 receptor.
Paper: PG F2α Receptor: A Promising Therapeutic Target for Cardiovascular Disease. Jian Zhang, et al. Front Pharmacol. 2010;1:116. PMC3095374, F1
Pathway figure: Prostanoid biosynthesis and response pathway
